SERTAD1: innate immunity interactions
Curated in InnateDB. Organism: Homo sapiens.

SERTAD1 physically associates with SETD7 (physical association). coimmunoprecipitation, epithelial cell, embryonic kidney cell line, PMID 21988832